Relations of Homo sapiens TMEM213 in Comparative Toxicogenomics Database, through Pathway Commons

TMEM213 is affected by Aflatoxin B2 alpha [PMID 30157460]; benzo[a]pyrene [PMID 27901495]; nickel atom [PMID 24768652, 25583101]; poly(amido amine) [PMID 23806026]; silicon dioxide [PMID 23806026]; zoledronic acid [PMID 24714768].